# The Transmembrane 4 L6 (TM4L6) Family (TC 8.A.75)

Transporter Classification Database family. Class 8: Accessory Factors Involved in Transport; subclass 8.A: Auxiliary transport proteins. 6 transport systems.

8.A.75.1.1  The TM4 L6 member 4 protein, TM4L6 of 202 aas and 4 TMSs. Functions as an activator of the thiamin uptake porter, ThTr2 (Subramanian et al. 2014) as well as liver, lung and pancreatic cancers (Li et al. 2012; Choi et al. 2014; Anderson et al. 2011).
Example: TM4SF4 of Homo sapiens
Protein: TM4SF4 (P48230) - Transmembrane 4 L6 family member 4 - Homo sapiens (Human) - 4 TMS - Membrane / Multi-pass membrane protein

8.A.75.1.2  TM4SF18 of 201 aas and 4 TMSs (Attwood et al. 2016).
Example: TM4SF18 of Homo sapiens
Protein: TM4SF18 (Q96CE8) - Transmembrane 4 L6 family member 18 - Homo sapiens (Human) - 4 TMS - Membrane / Multi-pass membrane protein

8.A.75.1.3  TM4SF19 of 209 aas and 4 TMSs. Also called Osteoclast maturation-associated gene 4 protein and Tetraspan membrane protein OCTM4
Example: TM4SF19 of Homo sapiens
Protein: TM4SF19 (Q96DZ7) - Transmembrane 4 L6 family member 19 - Homo sapiens (Human) - 4 TMS - Membrane / Multi-pass membrane protein

8.A.75.1.4  Transmembrane 4 L6 family member 20, TM4SF20, of 229 aas and 4 TMSs in a 3 + 1 TMS arrangement. Ceramide regulates TM4SF20 through topological inversion by altering the direction through which the protein is translocated across membranes during translation. This regulatory mechanism, denoted regulated alternative translocation, depends on a GXXXN motif present in the first TMS of TM4SF20, and residues important for this inversion have been identified (Wang et al. 2019; Ye 2020).
Example: TM4SF20 of Homo sapiens
Protein: TM4SF20 (Q53R12) - Transmembrane 4 L6 family member 20 - Homo sapiens (Human) - 4 TMS - Cell membrane / Multi-pass membrane protein

8.A.75.1.5  Transmembrane 4 L6 family member 5 of 197 aas and 4 TMSs, TM4SF5 It is also called Tetraspan transmembrane protein L6H. Lysosomal TM4SF5 senses and enables arginine efflux for mTORC1/S6K1 activation (Jung et al. 2019). TM4SF5 can be N-glycosylated and palmitoylated, enabling homophilic or heterophilic binding to diverse membrane proteins and receptors, including growth factor receptors, integrins, and tetraspanins. It promotes protein-protein complexes for the spatiotemporal regulation of the expression, stability, binding, and signaling activity of its binding partners (Jung et al. 2020). Chronic diseases such as liver diseases involve bidirectional communication between extracellular and intracellular spaces, resulting in immune-related metabolic effects during the development of pathological phenotypes. During the development of fibrosis and cancer, TM4SF5 forms protein-protein complexes with amino acid transporters, which can lead to the regulation of cystine uptake from the extracellular space to the cytosol and arginine export from the lysosomal lumen to the cytosol. Diverse amino acid transporters are precipitated with TM4SF5 (Jung et al. 2020). Tetraspanin TM4SF5 in hepatocytes negatively modulates SLC27A transporters during acute fatty acid supply (Park et al. 2021). Hepatic TM4SF5 modulates GLUT8 localization and activity through transient binding, leading to steatosis-related fructose uptake and lipogenesis. Thus, TM4SF5 and/or GLUT8 may be promising treatment targets against liver steatosis resulting from excessive fructose consumption (Lee et al. 2022). TM4SF5 interacts with and regulates many solute transporters for amino acids and sugars, and these may be indicative of liver diseases (Kim et al. 2022). Liver-originated small extracellular vesicles with TM4SF5 target brown adipose tissue for homeostatic glucose clearance (Jung et al. 2022). Glucose mediates mitochondrial reprogramming by cholesterol export at TM4SF5-enriched mitochondria-lysosome contact sites (Kim et al. 2024).
Example: TM4SF5 of Homo sapiens
Protein: TM4SF5 (O14894) - Transmembrane 4 L6 family member 5 - Homo sapiens (Human) - 4 TMS - Membrane / Multi-pass membrane protein

8.A.75.1.6  Transmembrane 4 L6 family member 1, TM4SF1 or TM4L6 family member 1 or CM3S1, of 202 aas and 4 TMSs in a 3 + 1 TMS arrangement. TM4SF1 is highly expressed in glioma tumor tissues and cell lines. The expression levels of TM4SF1 were negatively correlated with patients' survival rates. Silencing TM4SF1 by RNA interference inhibited the proliferation, migration, and invasion of glioma cells. Moreover, TM4SF1 silencing induced glioma cell cycle arrest and early apoptosis, while overexpression of TM4SF1 in glioma cells exhibited the opposite effects. Loss of TM4SF1 reduced phospho-ATK, Cyclin D1, Bcl-2, and MMP-9 levels in glioma cells. These findings provide novel insights into glioma pathogenesis (Zheng et al. 2022). The TM4SF1 encoding gene may be upregulated in uterine fibrosis (Cai et al. 2022). Six epithelial- mesenchymal transition-related genes, including TM4SF1, provide bioinformatic guidance to identify prognostic markers for idiopathic pulmonary fibrosis (Zhao et al. 2022). Reduction of MCT1 and its partner basigin are highly enriched in retinal glia and myelin-forming oligodendrocytes in optic nerves together with wolframin. Loss of MCT1 causes a failure in lactate transfer from glial to neuronal cell bodies and axons, leading to a chronic hypometabolic state in mice (Rossi et al. 2023). A Tm4sf1-marked endothelial subpopulation is dysregulated in pulmonary arterial hypertension (Hong et al. 2023).
Example: TM4SF1 of Homo sapiens
Protein: TM4SF1 (P30408) - Transmembrane 4 L6 family member 1 - Homo sapiens (Human) - 4 TMS - Membrane / Multi-pass membrane protein